Biotransformation rule bt0357: 1,4-Dihydroxybenzenoid -> Maleylacetate derivative (EAWAG-BBD)

Aerobic Likelihood: Likely
EAWAG-BBD Reaction(s):
Not found
Comments:
This rule handles the upper hydroquinone pathway, and includes extradiol-type cleavage of hydroquinone derivatives (bt0297), gentisate and homogentisate (bt0174) and 2,6-dihalohydroquinones (bt0069). The initial ring cleavage reaction is catalyzed by an extradiol or an extradiol-type enzyme (Vaillancourt et al., 2006) producing a ketone product or an aldehyde intermediate, which is oxidized to form the carboxylate product (bt0003).
Enzymes whose known reactions match this rule in silico (enviLink): 2,6-dichloro-p-hydroquinone 1,2-dioxygenase (EC 1.13.11.-).